Chordc1 (MGI:MGI:1914167)
GO-CAM causal activity model. Organism: Mus musculus.

Annotated activities:
- Chordc1 has ADP binding [direct assay: PMID 23184943]
- Chordc1 has ATP binding [direct assay: PMID 23184943]
- Chordc1 has not calcium ion binding [direct assay: PMID 12965203]
- Chordc1 has protein binding [physical interaction: PMID 23184943]
- Chordc1 has protein binding; input Itgb1bp2 [physical interaction: PMID 23184943]
- Chordc1 has zinc ion binding [direct assay: PMID 12965203]